Peptidyl-diphthamide biosynthesis in Cryptococcus deneoformans (strain B-3501A) (Cryptococcus neoformans var. neoformans serotype D)

Class: Protein modification

Member: NADH-cytochrome b5 reductase 1, gene CBR1 (CNBM0240), UniProt P0CP15, EC 1.6.2.2
  2 Fe(III)-[cytochrome b5] + NADH = 2 Fe(II)-[cytochrome b5] + NAD(+) + H(+) [RHEA:46680]
  2 Fe(3+)-[Dph3] + NADH => 2 Fe(2+)-[Dph3] + NAD(+) + H(+) [RHEA:71231]
  Cofactors: FAD
  Location: Mitochondrion outer membrane; Single-pass membrane protein
  Evidence for the pathway: by similarity
Member: 2-(3-amino-3-carboxypropyl)histidine synthase subunit 1, gene DPH1 (CNBA7230), UniProt P0CN19, EC 2.5.1.108
  L-histidyl-[translation elongation factor 2] + S-adenosyl-L-methionine = 2-[(3S)-amino-3-carboxypropyl]-L-histidyl-[translation elongation factor 2] + S-methyl-5'-thioadenosine + H(+) [RHEA:36783]
  Cofactors: [4Fe-4S] cluster
  Location: Cytoplasm
Member: 2-(3-amino-3-carboxypropyl)histidine synthase subunit 2, gene DPH2 (CNBM2070), UniProt P0CN21
  Cofactors: [4Fe-4S] cluster
  Location: Cytoplasm
  Function: Required for the first step of diphthamide biosynthesis, a post-translational modification of histidine which occurs in elongation factor 2. DPH1 and DPH2 transfer a 3-amino-3-carboxypropyl (ACP) group from S-adenosyl-L-methionine (SAM) to a histidine residue, the reaction is assisted by a reduction system comprising DPH3 and a NADH-dependent reductase, predominantly CBR1 (By similarity). Facilitates the reduction of the catalytic iron-sulfur cluster found in the DPH1 subunit (By similarity).
  Evidence for the pathway: by similarity
Member: Diphthamide biosynthesis protein 3, gene DPH3 (CNBA3630), UniProt P0CN23
  [3Fe-4S](1+)-[protein] + Fe(2+)-[Dph3] = [3Fe-4S](0)-[protein] + Fe(3+)-[Dph3] [RHEA:71235]
  2 [3Fe-4S](0)-[protein] + 2 Fe(2+)-[Dph3] + NADH = 2 [4Fe-4S](1+)-[protein] + 2 [Dph3] + NAD(+) + H(+) [RHEA:71239]
  Cofactors: Fe(2+)
  Location: Cytoplasm. Nucleus
  Function: Required for the first step of diphthamide biosynthesis, a post-translational modification of histidine which occurs in elongation factor 2. DPH1 and DPH2 transfer a 3-amino-3-carboxypropyl (ACP) group from S-adenosyl-L-methionine (SAM) to a histidine residue, the reaction is assisted by a reduction system comprising KTI11/DPH3 and a NADH-dependent reductase, predominantly CBR1. Acts as an electron donor to reduce the Fe-S cluster in DPH1-DPH2 keeping the [4Fe-4S] clusters in the active and reduced state. Restores iron to DPH1-DPH2 iron-sulfur clusters which have degraded from [4Fe-4S] to [3Fe-4S] by donating an iron atom to reform [4Fe-4S] clusters, in a manner dependent on the presence of elongation factor 2 and SAM. Associates with the elongator complex and is required for tRNA Wobble base modifications mediated by the elongator complex. The elongator complex is required for multiple tRNA modifications, including mcm5U (5-methoxycarbonylmethyl uridine), mcm5s 2U (5-methoxycarbonylmethyl-2-thiouridine), and ncm5U (5-carbamoylmethyl uridine).
  Evidence for the pathway: by similarity
